Reaction: AH2 + 2-oxoglutarate + 2 O2 + fumitremorgin B = CO2 + succinate + A + verruculogen + H2O
Not balanced or not checked.
Compounds:
- AH2 (MNXM1105763; chebi:17499), H4*, charge 0, SMILES [H][*]([H])([H])[H]
- 2-oxoglutarate (MNXM1368744; chebi:16810), C5H4O5, charge -2, SMILES O=C([O-])CCC(=O)C(=O)[O-]
- O2 (MNXM735438; chebi:15379), O2, charge 0, SMILES O=O
- fumitremorgin B (MNXM737933; chebi:64531), C27H33N3O5, charge 0, SMILES COC1=CC=C2C(=C1)N(CC=C(C)C)C1=C2[C@H](O)[C@@]2(O)C(=O)N3CCC[C@H]3C(=O)N2[C@H]1C=C(C)C
- CO2 (MNXM13; chebi:16526), CO2, charge 0, SMILES O=C=O
- succinate (MNXM25; chebi:30031), C4H4O4, charge -2, SMILES O=C([O-])CCC(=O)[O-]
- A (MNXM35; chebi:13193), H4*, charge 0, SMILES [H][*]([H])([H])[H]
- verruculogen (MNXM88821; chebi:72765), C27H33N3O7, charge 0, SMILES COC1=CC2=C(C=C1)C1=C3[C@H](CC(C)(C)OO[C@H](C=C(C)C)N23)N2C(=O)[C@@H]3CCCN3C(=O)[C@]2(O)[C@H]1O
- H2O (WATER; mnx:WATER), H2O, charge 0, SMILES [H]O[H]

The same reaction in each source database:
- Rhea: fumitremorgin B + 2-oxoglutarate + AH2 + 2 O2 = verruculogen + succinate + A + CO2 + H2O

Names: verruculogen synthase
EC numbers: 1.14.11.38 (verruculogen synthase)
Source identifiers: Rhea 35975
MetaNetX MNXR190334
